Pathway: glycerophospholipid metabolism
Organism: Maricaulis maris (strain MCS10) (Caulobacter maris)

Class: Membrane lipid metabolism

Member: Glycerol-3-phosphate dehydrogenase [NAD(P)+], gene gpsA (Mmar10_0038), UniProt Q0ATQ3, EC 1.1.1.94
  dihydroxyacetone phosphate + NADH + H(+) => sn-glycerol 3-phosphate + NAD(+) [RHEA:11092]
  dihydroxyacetone phosphate + NADPH + H(+) => sn-glycerol 3-phosphate + NADP(+) [RHEA:11096]
  Location: Cytoplasm
  Function: Catalyzes the reduction of the glycolytic intermediate dihydroxyacetone phosphate (DHAP) to sn-glycerol 3-phosphate (G3P), the key precursor for phospholipid synthesis.
  Evidence for the pathway: by sequence model
